The splenic neural network and neuroimmune crosstalk
Tumor-Induced Rewiring of Splenic Niches: from Immune Organ to Cancer Accomplice. Tong Yuan, et al. Int J Biol Sci. 2026;22(5). PMC12965219, F4

Schematic illustration of the splenic neural network and neuroimmune crosstalk. This figure summarizes the anatomic organization of major neuroendocrine and autonomic pathways that regulate the spleen, and their roles in neuroimmune communication. (A) Under steady-state conditions. The splenic neural network is depicted as four major circuits: (1) the hypothalamic-pituitary-adrenal (HPA) axis, (2) the sympathetic-adrenal-medullary (SAM) axis, (3) the sympathetic nervous system (SNS), and (4) the parasympathetic nervous system (PaSNS). The inset illustrates neuroimmune signaling within the spleen. Sympathetic splenic nerve fibers form varicosities near immune cells and release norepinephrine (NE). NE binds β2-adrenergic receptors (β2AdrR) on CD4⁺ T cells, B cells, and dendritic cells (DCs). Activated CD4⁺ T cells produce acetylcholine (Ach), which signals through α7 nicotinic acetylcholine receptors (α7nAChR) on macrophages. This pathway suppresses proinflammatory cytokine release. Neuropeptide Y (NPY) released from splenic nerves also modulates immune responses and may regulate fibroblastic reticular cell (FRC) function via its receptors. (B) In the tumor context. Tumor-brain-spleen signaling can be rewired. Across several tumor models, tumor-derived leukemia inhibitory factor (LIF) and galectin-3 (Gal3) activate brain pathways and enhance splenic sympathetic outflow. This promotes expansion of myeloid-derived suppressor cells (MDSCs) and upregulates their immunosuppressive programs. Pharmacologic or genetic blockade of tumor-derived LIF or Gal3 attenuates brain responses and restrains tumor progression. In contrast, vagus nerve signaling can engage splenic memory CD4⁺ T cells to release the anti-inflammatory peptide trefoil factor 2 (TFF2). TFF2 suppresses MDSC expansion via CXCR4-dependent signaling. This vagal protective axis is impaired in colorectal cancer. Abbreviations: CRH, corticotropin-releasing hormone; ACTH, adrenocorticotropic hormone; CORT, corticosterone; EPI, epinephrine; NE, norepinephrine; Ach, acetylcholine; HPA, hypothalamic-pituitary-adrenal; SAM, sympathetic-adrenal-medullary; SNS, sympathetic nervous system; PaSNS, parasympathetic nervous system; DC, dendritic cell; β2AdrR, β2-adrenergic receptor; α7nAChR, α7 nicotinic acetylcholine receptor; NPY, neuropeptide Y; FRC, fibroblastic reticular cell; CG, celiac ganglion; SG, sympathetic ganglion; SMG, superior mesenteric ganglion; PVN, paraventricular nucleus; LIF, leukemia inhibitory factor; Gal3, galectin-3; MDSC, myeloid-derived suppressor cell; TFF2, trefoil factor 2

Candidate Homo sapiens genes, from OCR of the figure and alias matching: CRH, CORT, LIF, NPY, CD4, TFF2, CXCR4
Candidate Mus musculus genes, from OCR of the figure and alias matching: Crh, ag, Cort, Lif, epi, Npy, Cd4, Il1, Tff2, Cxcr4
